cercosporin biosynthetic gene cluster (FunBGCs FBGC00704)

Organism: Cercospora sp. JNU001
Core enzymes: NR-PKS

Genes, in cluster order
- CTB6 (WRF81173.1; 357 aa, +): short-chain dehydrogenase/reductase CTB6
- CTB4 (WRF81174.1; 512 aa, +): major facilitator superfamily transporter CTB4
- CTB2 (WRF81175.1; 462 aa, -): methyltransferase CTB2
- CTB1 (WRF81176.1; 2204 aa, -): polyketide synthase CTB1
- CTB3 (WRF81177.1; 871 aa, +): dual O-methyltransferase/FAD-dependent monooxygenase CTB3
- CTB5 (WRF81178.1; 527 aa, -): FAD-dependent monooxygenase CTB5
- CTB7 (WRF81179.1; 419 aa, -): FAD-dependent monooxygenase CTB7
- CTB8 (WRF81180.1; 397 aa, +): transcription factor CTB8
- CFP (WRF81181.1; 607 aa, +): major facilitator superfamily transporter CFP
- CTB9 (WRF81182.1; 324 aa, -): 2OG-Fe(II)-dependent dioxygenase CTB9
- CTB10 (WRF81183.1; 132 aa, -): dehydratase CTB10
- CTB11 (WRF81184.1; 375 aa, -): fasciclin-like protein CTB11
- CTB12 (WRF81185.1; 636 aa, +): laccase CTB12

References: PMID 35862137, PMID 32286350, doi:10.1002/anie.202208772